EC 1.3.1.66: cis-dihydroethylcatechol dehydrogenase

Class: Oxidoreductases (EC 1.-.-.-) > Acting on the CH-CH group of donors (EC 1.3.-.-) > With NAD(+) or NADP(+) as acceptor (EC 1.3.1.-)
Reaction catalysed:
- cis-1,2-dihydro-3-ethylcatechol + NAD(+) = 3-ethylcatechol + NADH + H(+)
Rhea reactions: cis-1,2-dihydro-3-ethylcatechol + NAD(+) = 3-ethylcatechol + NADH + H(+) (RHEA:18101)
Comments:
- Involved in the ethylbenzene degradation pathway in bacteria.
